a lipid IVA (cpd39487) in ModelSEED biochemistry

formula C24H34N2O23P2R4, charge -4; SMILES *[C@@H](O)CC(=O)N[C@H]1[C@H](OC[C@H]2O[C@H](OP(=O)([O-])[O-])[C@H](NC(=O)C[C@@H](*)O)[C@@H](OC(=O)C[C@@H](*)O)[C@@H]2O)O[C@H](CO)[C@@H](OP(=O)([O-])[O-])[C@@H]1OC(=O)C[C@@H](*)O

ChEBI 176425

Formed in:
- ATP + a lipid A disaccharide <=> ADP + H+ + a lipid IVA (rxn56409)
Consumed in:
- CMP-KDO + a lipid IVA <=> CMP + H+ + an alpha-Kdo-(2->6)-lipid IVA (rxn56410)